Organism: Pseudomonas aeruginosa PAO1
Location: Cytoplasmic
General function: phosphorelay signal transduction system, regulation of transcription, DNA-templated
Specific function: DNA binding, phosphorelay response regulator activity, transcription regulatory region DNA binding

Protein: two-component response regulator PfeR (pfeR, PA2686)